Curated chemical-gene interactions, Comparative Toxicogenomics Database
Organism: Mus musculus

Interactions in context:
- GJA1 gene affects the susceptibility to the compound (PMID 17584988)

Compound: onabotulinum toxin A (MeSH C000629279)
